# Melphalan to DNA adducts/cross-links
KEGG network element N01376, Homo sapiens
Type: Env factor

## Definition
Melphalan == DNA

## Steps
1. Melphalan forms a complex with DNA.

## Perturbants
  C07122 (Melphalan)  Melphalan

## Metabolites
  DNA (C00039)

## Network maps
  DNA adduct formation (cancer) (nt06250)

## Pathways
  Chemical carcinogenesis - DNA adducts (hsa05204)

## Diseases
  Acute myeloid leukemia (H00003)

## References
  Hoes I et al. Comparison between capillary and nano liquid chromatography-electrospray mass spectrometry for the analysis of minor DNA-melphalan adducts. J Chromatogr B Biomed Sci Appl 748:197-212 (2000) doi:10.1016/S0378-4347(00)00400-X
  Cordelli E et al. Melphalan-induced DNA damage in p53(+/-) and wild type mice analysed by the comet assay. Mutat Res 550:133-43 (2004) doi:10.1016/j.mrfmmm.2004.02.012
  Balcome S et al. Adenine-containing DNA-DNA cross-links of antitumor nitrogen mustards. Chem Res Toxicol 17:950-62 (2004) doi:10.1021/tx0499463
  Povirk LF and Shuker DE. DNA damage and mutagenesis induced by nitrogen mustards. Mutat Res 318:205-26 (1994) PMID:7527485
  Leone G et al. Therapy related leukemias: susceptibility, prevention and treatment. Leuk Lymphoma 41:255-76 (2001) doi:10.3109/10428190109057981
